Cysteine and methionine metabolism and Glycine, serine and threonine metabolism in Kluyveromyces lactis NRRL Y-1140
Subsystem of OptFlux repository model iOD907, a genome-scale metabolic model of Kluyveromyces lactis NRRL Y-1140. It holds 2 reactions and 3 genes.

reaction | equation | compartment | EC | gene rule | PMID
R01290 C3 (L-Serine+L-Homocysteine=>L-Cystathionine+H2O) | C00155 L-Homocysteine + C00065 L-Serine → C00001 H2O + C02291 L-Cystathionine | cytoplasmic | 4.2.1.22 | CYS4_KLULA_KLLA0F09317g | -
R01001 C3 (L-Cystathionine+H2O=>L-Cysteine+NH3+2-Oxobutanoate) | C02291 L-Cystathionine + C00001 H2O → C00109 2-Oxobutanoate + C00097 L-Cysteine + C00014 NH3 | cytoplasmic | 4.4.1.1 | CYS3_KLULA_KLLA0F07909g or CYSA_KLULA_KLLA0E21319g | -

Genes: CYS3_KLULA_KLLA0F07909g, CYSA_KLULA_KLLA0E21319g, CYS4_KLULA_KLLA0F09317g